ELAVL2: innate immunity interactions
Curated in InnateDB. Organism: Homo sapiens.

- BMI1 interacts with ELAVL2 (physical association). coimmunoprecipitation, epithelial cell, prostate gland, PMID 24457600; affinity chromatography technology, PMID 24457600